Pathway figure: Comprehensive Review: Sphingolipid Metabolism and Implications of Disruption in Sphingolipid Homeostasis
Paper: A Comprehensive Review: Sphingolipid Metabolism and Implications of Disruption in Sphingolipid Homeostasis. Brianna M. Quinville, et al. Int J Mol Sci. 2021 Jun;22(11):5793. PMC8198874, F3
Automatic matches of the figure's words to Homo sapiens gene names (unchecked): CERK, B4GALNT1, B3GALT4, VILL, VIL1, PC, SMS
Automatic matches of the figure's words to Mus musculus gene names (unchecked): oh, Cerk, B4galnt1, B3galt4, Vill, Vil1, pc, Sms

Caption: Summary of Complex GSL Biosynthesis. Ceramide is a major branching point in the biosynthetic pathway for several structures, including SM, C1P, and the simple GSLs GlcCer and GalCer. Ceramide glucosyltransferase (UGCG) is responsible for the addition of a glucose molecule to ceramide, whereas ceramide galactosyltransferase (CGT) adds a galactosyl molecule to ceramide. GalCer can be sialylated by the sialyltransferase ST3Gal V to produce GM4. In addition, GalCer may be sulfated by cerebroside sulfotransferase to form sulfatide. GlcCer is converted to LacCer by the addition of Gal onto the Glc head group. LacCer is another major branching point for complex GSL biosynthesis; however, only two synthetic pathways are illustrated above, which are the a- and b-series gangliosides (left and right, respectively).
